Fatty acid biosynthesis (nonadecenoic acid; c19:1) in Acinetobacter baumannii ATCC 19606 = CIP 70.34 = JCM 6841
Subsystem of Curated model of A. baumannii ATCC 19606 (BioModels MODEL2406250008), a genome-scale metabolic model of Acinetobacter baumannii ATCC 19606 = CIP 70.34 = JCM 6841. It holds 1 reaction and 8 genes.

1. synthesis of nonadecenoyl-[acyl-carrier protein], EC 1.1.1.100, 1.3.1.9, 2.3.1.41, 2.3.1.180, 4.2.1.-
   Propanoyl-[acyl-carrier protein] + 8 Malonyl-[acyl-carrier protein] + 15 NADPH => 15 NADP+ + Nonadecenoyl-[acyl-carrier protein] + 8 CO2 + 8 Acyl-carrier protein  (cytoplasm)
   Genes: PROKKA_03462 and PROKKA_00604 and (PROKKA_03267 or PROKKA_02588 or PROKKA_02772 or PROKKA_00377) and PROKKA_00091 and PROKKA_02657

Genes: PROKKA_03462, PROKKA_00604, PROKKA_03267, PROKKA_02588, PROKKA_02772, PROKKA_00377, PROKKA_00091, PROKKA_02657